Text mining of the figure suggests these Homo sapiens genes: RXRA, TG, SNHG16, HULC, ACSL1, PCA3, HAGLROS, MTOR

Caption: lncRNAs are involved in tumor cell lipid metabolism by targeting different signaling pathways. Colorectal cancer: SNHG16 targets the Wnt signaling pathway to promote lipid synthesis and tumor growth. Liver cancer: HULC downregulates the expression of tumor suppressor p18 and promotes tumor cell growth. The aberrant lipid metabolism regulated by HULC promotes cancer cell proliferation and rapid tumor growth, a process that requires the involvement of ACSL1 and cholesterol throughout. Cholesterol synthesized from acetyl CoA upregulates HULC expression through the activation of RXRA, and high HULC expression downregulates miR-9 expression, which in turn upregulates the expression of the transcription factor PPARα in hepatocellular carcinoma cells to activate ACSL1, thereby significantly upregulating ACSL1 and promoting tumor growth. Acetyl-CoA also synthesizes FAs and palmitic acid is an FA that produces diglycerides, which may be interconverted with triglycerides. NEAT1 activates the PPARα signaling pathway directly through ATGL or indirectly through free fatty acids and DAG, thereby increasing FA oxidation and thus, the tumor keeps growing. Prostatic cancer: Low expression of PCA3 upregulates miR-132-3P expression, while high expression of miR-132-3P inhibits SREBP-1 expression, thereby suppressing TG and cholesterol levels in prostate cancer cells and slowing down the tumor cell growth. Intrahepatic cholangiocarcinoma: Knockout of HAGLROS inhibits intrahepatic cholangiocarcinoma proliferation and growth, inactivates the mTOR axis and promotes autophagy. ACSL1, long-chain acyl CoA synthetase 1; ATGL, adipose tissue triglyceride lipase; CHOL, cholesterol; DAG, diacylglycerol; HAGLROS, HAGLR opposite strand long non-coding RNA; HULC, highly upregulated in liver cancer; miR, microRNA; mTOR, mammalian target of rapamycin; NEAT1, nuclear paraspeckle assembly transcript 1; PA, palmitic acid; PCA3, prostate cancer antigen 3; PPARα, peroxisomal proliferator-activated receptor α; RXRA, RXR-α; SNHG16, small nucleolar RNA host gene 16; SREBP-1, sterol regulatory element-binding protein 1; TG, triglyceride; FA, fatty acid
Paper: Long non‑coding RNAs, lipid metabolism and cancer (Review). Zhen-Dong Zhang, et al. Exp Ther Med. 2023 Oct;26(4). PMC10468807, F1
Pathway figure: lncRNAs are involved in tumor cell lipid metabolism by targeting different signaling pathways
